A compound

## Properties
* Formula: C5H15N4O3P
* Exact mass: 210.0882
* Mol weight: 210.1714

## Reactions
* ATP + Agmatine <=> ADP + this compound (R01417, EC 2.7.3.10)

The compound described above: Phosphoagmatine
KEGG compound C02726
Also called: Agmatine phosphate

## Cross-references
* PubChem: 5688
* ChEBI: 17358 190391
* 3DMET: B00492
* NIKKAJI: J2.739.719K
